Pathway figure: Engineering an orthogonal monoterpene biosynthetic pathway in yeast
Paper: Orthogonal monoterpenoid biosynthesis in yeast constructed on an isomeric substrate. Codruta Ignea, et al. Nat Commun. 2019;10:3799. PMC6707142, F1

Caption: Engineering an orthogonal monoterpene biosynthetic pathway in yeast. The native yeast isoprenoid biosynthesis includes pathways responsible for the synthesis of sterols, dolichols, ubiquinone, as well as protein prenylation. Production of monoterpenoids in yeast has so far been based on utilizing the GPP synthesized as an intermediate in primary isoprenoid metabolism. This GPP-based non-orthogonal pathway (shown in gray) connects back to primary metabolism through the Erg20p-catalyzed conversion of GPP to FPP. Expression of SlNPPS1 in yeast cells enables the synthesis of the cis-isomer of GPP, NPP, which cannot be converted to FPP and links back to the biosynthesis of yeast isoprenoids. NPP can be utilized by engineered monoterpene synthases to produce different monoterpenes. The NPP-based pathway, depicted in green, is orthogonal to the yeast metabolism, because it branches out from the main pathway only at one point, following the synthesis of IPP and DMAPP. This branch point creates a metabolic valve, depicted here using the engineering symbol for a three-point valve, which can be regulated to direct fluxes to the desired products. This valve can be controlled dynamically to regulate fluxes between the two branches. We installed dynamic regulation by introducing the ergosterol-repressed promoter of the ERG1 gene upstream of the ERG20 gene. This valve diverts fluxes to the orthogonal branch when sterol levels increase. TPS terpene synthase, CYPs cytochrome P450 enzymes, ADHs alcohol dehydrogenases, GGPP geranylgeranyl diphosphate, PERG1 ERG1 promoter
